Reaction: L-allo-threonine acetaldehyde-lyase (glycine-forming)
KEGG reaction R06171

## Equation
L-Allothreonine <=> Glycine + Acetaldehyde

## Compounds
* Glycine (C00037, C2H5NO2)
* Acetaldehyde (C00084, C2H4O)
* L-Allothreonine (C05519, C4H9NO3)

## Substrate-product pairs
* Glycine / L-Allothreonine (RC00312)
* Acetaldehyde / L-Allothreonine (RC00372)

## Pathways
* Glycine, serine and threonine metabolism (map00260)
* Metabolic pathways (map01100)

## Enzymes
* low-specificity L-threonine aldolase (EC 4.1.2.48)
* L-allo-threonine aldolase (EC 4.1.2.49)

## Orthologs
* threonine aldolase (ltaE, THA, K01620): budding yeast GLY1; Arabidopsis THA1, THA2; E. coli ltaE
* L-allo-threonine aldolase (ltaA, K20801)

## Cross-references
* RHEA: 26212
